Sodium Dodecyl Sulfate
Homo sapiens, Comparative Toxicogenomics Database, MeSH D012967

Sodium Dodecyl Sulfate results in increased expression of mRNA:
- ABCC2, ABCC3, ADAMTS3, ADGRE5, ADGRG2, AK8, ALOX5AP, ANGPTL4, APOBEC3B, ART3, ASPM, ASXL1, ATP12A, B3GAT2, B3GNT3, BEX5, BICD1, BRINP1, CAMK2N1, CANT1, CAPN14, CCL5, CCN1, CCN2, CDC25A, CDH26, CDKN1C, CELF6, CERK, CHAC1, CHST11, CITED2, CLCF1, CLDN7, CLMN, CNNM2, COL11A1, CPT1A, CRCT1, CREBBP, CRELD2, CRTAM, CSF2RB, CSRNP1, CTDNEP1, CUL7, CXCL1, DFFB, DHDH, DICER1-AS1, DIP2C, DOK7, DPYSL2, DUSP2, E2F8, EDN1, EFEMP2, ELK2AP, EMP1, ERV3-2, ERVMER34-1, FABP3, FAM171A1, FKBP11, FOS, FOXA2, FOXO4, G0S2, GADD45B, GAL, GAS2L3, GAST, GEM, GJC1, GLDC, GRB7, H2AC8, H2BC11, H2BC21, H2BC4, H3C3, H4C8, HCLS1, HEY1, HMOX2, HPCAL1, HS3ST2, HSFX3, HSPB8, IGF2R, IL13RA2, IL33R, IL36G, IL36RN, IRAG1, ITPR1, JPH2, JUNB, KIAA1549, KIAA1958, KLC2, KLHL21, KRT18, KRT2, KRT37, LCN2, LIG3, LINC00472, LRRC8E, LYN, MAGEH1, MAP3K8, MARCKSL1, MBLAC1, MCTP1, MEOX1, MICB, MMAA, MT1F, MT2A, MYEF2, MYL12A, MYL5, NEXN, NFYA, NLRP10, PCBP1-AS1, PCSK6, PCTP, PEX11G, PHETA1, PHTF1, PI3, PIN1P1, PIP4K2B, PITX1-AS1, PIWIL2, PJVK, PLAUR, PLEKHB1, PLK3, PLPP3, PLXNC1, PNPLA6, PPIF, PPP1R10, PRDX2, PRR15, PRR9, PRSS8 (PMID 31734321)
- PTX3, PXDN, RAB33A, RGCC, RND1, RNF39, SAMD4A, SASS6, SATB2, SAXO2, SDF2L1, SEC14L1, SEC22C, SEMA3A, SERPINE1, SERTAD4, SGMS2, SH3BP4, MNMIP1, SHROOM3, SLC20A1, SLC22A4, SLC23A2, SLC25A21-AS1, SLC25A24, SLC27A1, SMOC1, SNORA68, SPINK6, SPINK7, STAM-DT, STK10, SUSD1, SYNGR3, TAC1, TAF1A-AS1, TCF7L2, TEX14, TFAP2A-AS1, TFPI2, TM4SF1, TMEM125, TNC, TNF, TNFRSF10D, TRAF4, TSEN54, TTC32, UCA1, UHRF1, ULK4, USP43, VMP1, VWCE, YOD1, ZC3H13, ZC3HAV1, ZDHHC23, ZFP57, ZMIZ2, ZNF165, ZNF527, ZNF607 (PMID 31734321)
- AKR1B1, AKR1B10, AKR1C1, AKR1C3, FECH, FTL, G6PD, GCLC, GCLM, GSR, HMOX1, MAFG, ME1, PGD, PTGR1, SRXN1, TXNRD1 (PMID 20566472)
- CRNN, FLG, FLG2, IVL, LCE1E, LCE2B, LCE3D, LORICRIN, RPTN, S100A1, S100A5, S100A7, S100A7A, SPRR2G, SPRR3, SPRR4 (PMID 25240866)
- CCL20, DUSP1, FABP4, IL1R2, MMP10, MMP3, PTGS2, SERPINB3, SLC7A11 (PMID 30806763)
- AKR1C2, CYP1A1, MAFF, MT1A, NQO1, TXN (PMID 20491607)
- ABCA12, CNFN, EGR1, NR4A2, RNA5SP455 (PMID 25377654)
- CSF2, ICAM1, IL1A, IL1B, IL6 (PMID 11378323)
- ATF3, DNAJB4, HSPA6, HSPH1 (PMID 23999411)
- CXCR4, IL7R, MXD1, RGS1 (PMID 20713136)
- BAMBI, TNFAIP3, VEGFD (PMID 20146380)
- CFL1, SOD1 (PMID 21469165)
- CXCL10, TLR2 (PMID 17936526)
- ELOVL1, SCD (PMID 29155129)
- VEGFA, VEGFC (PMID 25617811)
- CCR7 (PMID 19371601)
- CREB1 (PMID 20385217)
- CXCL8 (PMID 12781210)
- EZR (PMID 29893927)
- HSPB1 (PMID 20332019)

Sodium Dodecyl Sulfate results in decreased expression of mRNA:
- AADACL2, ABCB6, ACKR3, ADAP2, ADRB2, ADSS2, AHR, AKR1C3, ALDH3B2, ANKRD50, AP4S1, ARFGAP2, ASNS, ATG9B, BCHE, BLVRB, BMS1P1, C16orf46, C1R, C5orf34, CA2, CAPNS2, CCDC8, CLK3, CMKLR2, CMTM8, COL2A1, COX10-DT, COX19, CRABP2, CTSH, CXCL14, CYB561A3, CYB5R4, CYP4F12, DAPL1, DCXR, DDIT3, DDX60, DDX60L, DEGS1, DENND2D, DIRC3, DSC1, DSG1, EIF2AK1, ERMAP, F8, FAH, SACK1C, FANCL, FBXO5, FOXN1, FRG1BP, FST, FZD7, GJA1, GJB6, GLRX3P2, GPATCH11, GRHL1, HAS3, HERC6, HK2, HNRNPLL, HOXD-AS2, HSCB, IBTK, IFI35, IGFL2, IL33, IMPDH2, IRX3, ITPK1-AS1, JPX, KCTD11, KIF20B, KLK10, KLRG2, KRABD5, KRT1, KRT80, LAMB1, LAMP3, LDLRAD3, LEMD1, MAGOH2P, MAP4K3-DT, MIR205, MIR205HG, MIR302B, MOSMO, MRPL38, MSRB2, MUC15, MXRA5, NIPSNAP2, NMU, OLFML2A, P2RY1, PCED1A, PCK2, PER2, PIR, PLA2G4A, PLAAT4, PLD1, PLEKHG1, PLGRKT, PPFIBP2, PRMT1, PRRG4, PRSS3, PSMB10, PSMB9, PTPRZ1, RAB7B, RAET1E, RB1, RCCD1, RDH12, REPIN1, RFT1, RHBDF1, RHBDL2, RHNO1, RHOU, RMP24, RPL22L1, RPTN, RWDD2B, SAMD9, SLC22A3, SLC25A43, SLC9A9, SOX7, SRGAP2C, ST6GALNAC2, SULT1E1, SULT2B1, THNSL1, TMEM177, TMEM45B, TNFSF10, TRIM6, TYMP, TYW2, UBE2E2, UNC5B-AS1, WAC-AS1 (PMID 31734321)
- WARS2-AS1, WDR5B, ZBTB26, ZC3H8, ZC3HAV1L, ZEB1-AS1, ZNF12, ZNF185, ZNF300P1, ZNF547, ZNF680, ZSCAN31, ZWILCH (PMID 31734321)
- CCR5, CD40, CXCL8, PI3, S100A9, TERT (PMID 17936526)
- ABCA6, ARHGDIB, CCL2, CCL4, TNFAIP6 (PMID 20713136)
- CCN2, FN1 (PMID 25377654)
- CERS3 (PMID 29155129)
- S100A7A (PMID 25240866)

Sodium Dodecyl Sulfate results in decreased expression of protein:
- BLVRA, HNRNPAB, IDH3A, IDI1, KRT9, LYPLA1, NME2, PDHA1, PITPNB, PPP1CB, PRPS2, PSMA2, PYCARD, SOD1, TALDO1, VPS29, VTA1 (PMID 21469165)
- IL1A, LIF (PMID 19878710)
- CXCL14 (PMID 31734321)
- LORICRIN (PMID 33839235)
- SERPINB3 (PMID 20332019)

Sodium Dodecyl Sulfate results in increased expression of protein:
- ATP5PD, CFL1 (PMID 21469165)
- CXCL8, IL1A (PMID 25290854)
- FLG, IVL (PMID 25240866)
- HSPB1, PSME3 (PMID 20332019)
- CD86 (PMID 19665512)
- CNFN (PMID 25377654)
- EZR (PMID 29893927)
- IL24 (PMID 25168428)
- IL6 (PMID 33839235)
- VEGFA (PMID 25617811)

Sodium Dodecyl Sulfate results in increased secretion of protein:
- CCL20, CCL27, CXCL8, TNF (PMID 15679580)
- AREG (PMID 17763283)
- CCL5 (PMID 16099135)
- IL16 (PMID 30806763)
- IL1A (PMID 12781210)

Sodium Dodecyl Sulfate results in increased phosphorylation of protein:
- MAPK1, MAPK3, STAT6 (PMID 31734321)
- MAPK14 (PMID 15737199)

Sodium Dodecyl Sulfate affects the expression of mRNA:
- NFKB1, TNF (PMID 20385217)
- JRK (PMID 31734321)

Sodium Dodecyl Sulfate results in decreased secretion of protein:
- CXCL8 (PMID 16099135)

Sodium Dodecyl Sulfate results in decreased phosphorylation of protein:
- HSPB1 (PMID 20332019)

Interactions in context:
- Sodium Dodecyl Sulfate inhibits the reaction [ABCC1 protein results in increased export of 2',7'-bis-(carboxypropyl)-5(6)-carboxyfluorescein] (PMID 16101123)
- ACACB SNP affects the susceptibility to Sodium Dodecyl Sulfate (PMID 27206134)
- AIF1 SNP affects the susceptibility to Sodium Dodecyl Sulfate (PMID 27258892)
- C2 SNP affects the susceptibility to Sodium Dodecyl Sulfate (PMID 27258892)
- Sodium Dodecyl Sulfate inhibits the reaction [lipopolysaccharide, E coli O55-B5 results in increased secretion of CCL2 protein] (PMID 36416909)
- IL1A protein affects the reaction [Sodium Dodecyl Sulfate results in increased secretion of CCL20 protein] (PMID 15679580)
- TNF protein affects the reaction [Sodium Dodecyl Sulfate results in increased secretion of CCL20 protein] (PMID 15679580)
- Sodium Dodecyl Sulfate inhibits the reaction [lipopolysaccharide, E coli O55-B5 results in increased secretion of CCL3 protein] (PMID 36416909)
- 2-(2-amino-3-methoxyphenyl)-4H-1-benzopyran-4-one inhibits the reaction [Sodium Dodecyl Sulfate results in decreased expression of CXCL14 protein] (PMID 31734321)
- WHI P131 inhibits the reaction [Sodium Dodecyl Sulfate results in decreased expression of CXCL14 protein] (PMID 31734321)
- IL1A protein affects the reaction [Sodium Dodecyl Sulfate results in increased secretion of CXCL8 protein] (PMID 15679580)
- Sodium Dodecyl Sulfate inhibits the reaction [lipopolysaccharide, E coli O55-B5 results in increased secretion of CXCL8 protein] (PMID 36416909)
- TNF protein affects the reaction [Sodium Dodecyl Sulfate results in increased secretion of CXCL8 protein] (PMID 15679580)
- HLA-DQA2 SNP affects the susceptibility to Sodium Dodecyl Sulfate (PMID 27258892)
- Sodium Dodecyl Sulfate results in decreased expression of and affects the localization of HSPB1 protein (PMID 21469165)
- Sodium Dodecyl Sulfate inhibits the reaction [lipopolysaccharide, E coli O55-B5 results in increased secretion of IL12B protein] (PMID 36416909)
- Sodium Dodecyl Sulfate results in increased expression of and results in increased secretion of IL1A protein (PMID 21469165)
- [Tetradecanoylphorbol Acetate co-treated with Sodium Dodecyl Sulfate] results in increased expression of and results in increased secretion of IL6 protein (PMID 24964617)
- Sodium Dodecyl Sulfate inhibits the reaction [IYD protein results in increased metabolism of Monoiodotyrosine] (PMID 33352258)
- 2-(2-amino-3-methoxyphenyl)-4H-1-benzopyran-4-one inhibits the reaction [Sodium Dodecyl Sulfate results in increased phosphorylation of MAPK1 protein] (PMID 31734321)
- 2-(2-amino-3-methoxyphenyl)-4H-1-benzopyran-4-one inhibits the reaction [Sodium Dodecyl Sulfate results in increased phosphorylation of MAPK3 protein] (PMID 31734321)
- NTRK2 SNP affects the susceptibility to Sodium Dodecyl Sulfate (PMID 27206134)
- OR2B3 SNP affects the susceptibility to Sodium Dodecyl Sulfate (PMID 27258892)
- PRRC2A SNP affects the susceptibility to Sodium Dodecyl Sulfate (PMID 27258892)
- Sodium Dodecyl Sulfate results in increased expression of and results in increased secretion of S100B protein (PMID 24451020)
- WHI P131 inhibits the reaction [Sodium Dodecyl Sulfate results in increased phosphorylation of STAT6 protein] (PMID 31734321)
- Sodium Dodecyl Sulfate inhibits the reaction [lipopolysaccharide, E coli O55-B5 results in increased secretion of TNF protein] (PMID 36416909)

Effects on cell and tissue processes:
- Sodium Dodecyl Sulfate results in increased cell death, in Keratinocytes, Cells, Cultured (PMID 25240866)
- Sodium Dodecyl Sulfate results in increased cell death, in Melanocytes, Cells, Cultured (PMID 24451020)
- Sodium Dodecyl Sulfate results in decreased cell population proliferation, in Cornea, Epithelial Cells, Cells, Cultured (PMID 25377654)
- Sodium Dodecyl Sulfate results in decreased cell population proliferation, in Epidermis (PMID 12781210)
- Sodium Dodecyl Sulfate results in decreased cell population proliferation, in Keratinocytes, Cell Line (PMID 25290854)
- Sodium Dodecyl Sulfate results in decreased cellular metabolic process, in Keratinocytes, Cells, Cultured (PMID 25240866)
- Sodium Dodecyl Sulfate results in decreased cellular metabolic process, in Melanocytes, Cells, Cultured (PMID 24451020)
- Sodium Dodecyl Sulfate results in increased negative regulation of cell population proliferation, in Keratinocytes, Cell Line (PMID 19878710)
- Sodium Dodecyl Sulfate results in increased positive regulation of cell death, in Epithelium, Corneal, Cells, Cultured (PMID 29155129)
- Sodium Dodecyl Sulfate results in increased positive regulation of protein import into nucleus, in Foreskin, Skin, Keratinocytes, Cells, Cultured (PMID 21469165)
- [Sodium Dodecyl Sulfate results in increased positive regulation of protein import into nucleus] which affects the localization of HSPB1 protein, in Foreskin, Skin, Keratinocytes, Cells, Cultured (PMID 21469165)
- Sodium Dodecyl Sulfate results in decreased regulation of lipid localization, in Epithelium, Corneal, Cells, Cultured (PMID 29155129)
- [Sodium Dodecyl Sulfate results in decreased regulation of lipid localization] which results in decreased abundance of Lipids, in Epithelium, Corneal, Cells, Cultured (PMID 29155129)
- [Sodium Dodecyl Sulfate results in decreased regulation of lipid localization] which results in decreased secretion of Fatty Acids, Unsaturated, in Epithelium, Corneal, Cells, Cultured (PMID 29155129)
- [Sodium Dodecyl Sulfate results in decreased regulation of lipid localization] which results in decreased secretion of lauric acid, in Epithelium, Corneal, Cells, Cultured (PMID 29155129)
- [Sodium Dodecyl Sulfate results in decreased regulation of lipid localization] which results in decreased secretion of Myristic Acid, in Epithelium, Corneal, Cells, Cultured (PMID 29155129)
- [Sodium Dodecyl Sulfate results in decreased regulation of lipid localization] which results in increased secretion of Ceramides, in Epithelium, Corneal, Cells, Cultured (PMID 29155129)
- [Sodium Dodecyl Sulfate results in decreased regulation of lipid localization] which results in increased secretion of Fatty Acids, Unsaturated, in Epithelium, Corneal, Cells, Cultured (PMID 29155129)
- [Sodium Dodecyl Sulfate results in decreased regulation of lipid localization] which results in increased secretion of N-palmitoylsphingosine, in Epithelium, Corneal, Cells, Cultured (PMID 29155129)
- [Sodium Dodecyl Sulfate results in decreased regulation of lipid localization] which results in increased secretion of N-stearoylsphingomyelin, in Epithelium, Corneal, Cells, Cultured (PMID 29155129)
- [Sodium Dodecyl Sulfate results in decreased regulation of lipid localization] which results in increased secretion of palmitoylsphingomyelin, in Epithelium, Corneal, Cells, Cultured (PMID 29155129)
